A biochemical reaction

Equation
S-Adenosyl-L-methionine + L-Homocysteine <=> S-Adenosyl-L-homocysteine + L-Methionine

Compounds
- S-Adenosyl-L-methionine (C00019, C15H22N6O5S)
- S-Adenosyl-L-homocysteine (C00021, C14H20N6O5S)
- L-Methionine (C00073, C5H11NO2S)
- L-Homocysteine (C00155, C4H9NO2S)

Substrate-product pairs
- S-Adenosyl-L-methionine / S-Adenosyl-L-homocysteine (RC00003)
- L-Methionine / L-Homocysteine (RC00035)

Name of this reaction: S-adenosyl-L-methionine:L-homocysteine S-methyltransferase
KEGG reaction R00650

Enzymes
- homocysteine S-methyltransferase (EC 2.1.1.10)

Orthologs
- homocysteine S-methyltransferase (mmuM, BHMT2, K00547): human BHMT2; budding yeast MHT1, SAM4; Arabidopsis HMT3, HMT-1, HMT2; E. coli mmuM

Cross-references
- RHEA: 21823
